Slfn3 (MGI:MGI:1329005)
Organism: Mus musculus
Type: Gene Ontology causal activity model

Annotated activities:
- Slfn3 acts causally upstream of or within negative regulation of cell population proliferation [PMID 9846487]